leporin B biosynthesis (MetaCyc pathway; reactions matched in BKMS-react)

- no enzyme assigned: pre-leporin C = leporin C + H2O
   note: natural substrates
   ids: MetaCyc RXN-23166
-  (EC 1.1.1): pre-leporin C + NADP+ = 4-hydroxy-3-[(2R,6E,8E)-2-methyldeca-6,8-dienoyl]-5-phenyl-1H-pyridin-2-one + NADPH + H+
   note: natural substrates
   ids: MetaCyc RXN-23169
-  (EC 1.14.14): leporin C + dioxygen + reduced [NADPH-hemoprotein reductase] = leporin B + H2O + oxidized [NADPH-hemoprotein reductase]
   note: natural substrates, generic, protein
   ids: MetaCyc RXN-23167
-  (EC 1.14.19): 5-benzyl-4-hydroxy-3-[(2R,6E,8E)-2-methyldeca-6,8-dienoyl]-1,5-dihydropyrrol-2-one + reduced [NADPH-hemoprotein reductase] + dioxygen + H+ = 4-hydroxy-3-[(2R,6E,8E)-2-methyldeca-6,8-dienoyl]-5-phenyl-1H-pyridin-2-one + oxidized [NADPH-hemoprotein reductase] + H2O
   note: natural substrates, generic, protein
   ids: MetaCyc RXN-23171
- no enzyme assigned: ATP + L-phenylalanine + acetyl-CoA + malonyl-CoA + NADPH + S-adenosyl-L-methionine + H+ = 5-benzyl-4-hydroxy-3-[(2R,6E,8E)-2-methyldeca-6,8-dienoyl]-1,5-dihydropyrrol-2-one + AMP + diphosphate + coenzyme A + CO2 + H2O + NADP+ + S-adenosyl-L-homocysteine
   note: natural substrates
   ids: MetaCyc RXN-23170
Gene names in square brackets are Swiss-Prot proteins with that EC number.